Regulon: SO3494 regulon
Species: Shewanella frigidimarina NCIMB 400
Database: RegPrecise 3
Biological process: Multidrug resistance
Regulator family: TetR
Regulator locus tag: Sfri_3984
Regulog: SO3494 - Shewanellaceae
Regulator type: Transcription factor
Regulation mode: repressor
Size: 3 genes in 2 operons
Method: comparative genomics reconstruction; positions are relative to the first gene's start codon

Regulated operons:
Operon mexE-mexF
  Sites: TTAATACCAATCGGTACAAA at -169 (score 6.3); TTTGTACCGATTGGTATAAA at -97 (score 6.3)
  mexE (Sfri_3985): RND multidrug efflux membrane fusion protein MexE
  mexF (Sfri_3986): Acriflavin resistance protein
Operon SO3494
  Sites: TTTATACCAATCGGTACAAA at -334 (score 6.3); TTTGTACCGATTGGTATTAA at -262 (score 6.3)
  SO3494 (Sfri_3984): Transcriptional regulator, TetR family
